Pathway: oxidative phosphorylation
Organism: Salmo salar (Atlantic salmon)

Class: Energy metabolism

Member: Cytochrome c oxidase subunit 1, gene mt-co1, UniProt Q9ZZM6, EC 7.1.1.9
  4 Fe(II)-[cytochrome c] + O2 + 8 H(+)(in) => 4 Fe(III)-[cytochrome c] + 2 H2O + 4 H(+)(out) [RHEA:11436]
  Cofactors: heme, Cu cation
  Location: Mitochondrion inner membrane; Multi-pass membrane protein
  Function: Component of the cytochrome c oxidase, the last enzyme in the mitochondrial electron transport chain which drives oxidative phosphorylation. The respiratory chain contains 3 multisubunit complexes succinate dehydrogenase (complex II, CII), ubiquinol-cytochrome c oxidoreductase (cytochrome b-c1 complex, complex III, CIII) and cytochrome c oxidase (complex IV, CIV), that cooperate to transfer electrons derived from NADH and succinate to molecular oxygen, creating an electrochemical gradient over the inner membrane that drives transmembrane transport and the ATP synthase. Cytochrome c oxidase is the component of the respiratory chain that catalyzes the reduction of oxygen to water. Electrons originating from reduced cytochrome c in the intermembrane space (IMS) are transferred via the dinuclear copper A center (CU(A)) of subunit 2 and heme A of subunit 1 to the active site in subunit 1, a binuclear center (BNC) formed by heme A3 and copper B (CU(B)). The BNC reduces molecular oxygen to 2 water molecules using 4 electrons from cytochrome c in the IMS and 4 protons from the mitochondrial matrix.
  Evidence for the pathway: by similarity
